Relations of Homo sapiens G6PC2 in HumanCyc, through Pathway Commons
These relations were computed from reaction records, so a cited paper may support only one of the underlying steps.

G6PC2 catalyses a step that follows the step catalysed by ADPGK [PMID 14722102]; PGM1 [PMID 2533352, 14722102]; PGM2 [PMID 2533352, 14722102].
G6PC2 catalyses a step that precedes the step catalysed by ADPGK [PMID 14722102]; B4GALT1 [PMID 11947697, 14722102]; B4GALT2 [PMID 9405390, 14722102]; H6PD [PMID 2156506, 8384451, 10349511, 11946414, 12831846, 14722102 and 1 more]; LALBA [PMID 11947697, 14722102].